Hydrogen
organism not stated, Comparative Toxicogenomics Database, MeSH D006859

Hydrogen binds to protein:
- NR1I2 (PMID 15807509)

Effects on cell and tissue processes:
- Hydrogen inhibits the reaction [Hydrogen Peroxide results in increased reactive oxygen species biosynthetic process] (PMID 26271894)
